MNXR169217: reaction in the MetaNetX namespace

Reaction: a ganglioside GA2 + H2O = N-acetyl-beta-D-galactosamine + a beta-D-galactosyl-(1->4)-beta-D-glucosyl-(1<->1)-ceramide
Mass and charge balanced.
Compounds:
- a ganglioside GA2 (MNXM162687; chebi:90085), C24H40N2O18*2, charge 0, SMILES [*]C(=O)N[C@@H](CO[C@@H]1O[C@H](CO)[C@@H](O[C@@H]2O[C@H](CO)[C@H](O[C@@H]3O[C@H](CO)[C@H](O)[C@H](O)[C@H]3NC(C)=O)[C@H](O)[C@H]2O)[C@H](O)[C@H]1O)[C@@H]([*])O
- H2O (WATER; mnx:WATER), H2O, charge 0, SMILES [H]O[H]
- N-acetyl-beta-D-galactosamine (MNXM2543; chebi:28497), C8H15NO6, charge 0, SMILES CC(=O)N[C@@H]1[C@@H](O)[C@@H](O)[C@@H](CO)O[C@H]1O
- a beta-D-galactosyl-(1->4)-beta-D-glucosyl-(1<->1)-ceramide (MNXM732110; chebi:79208), C16H27NO13*2, charge 0, SMILES [*]C(=O)N[C@@H](CO[C@@H]1O[C@H](CO)[C@@H](O[C@@H]2O[C@H](CO)[C@H](O)[C@H](O)[C@H]2O)[C@H](O)[C@H]1O)[C@@H]([*])O

The same reaction in each source database:
- Rhea 48448: a ganglioside GA2 + H2O = N-acetyl-beta-D-galactosamine + a beta-D-galactosyl-(1->4)-beta-D-glucosyl-(1<->1)-ceramide
